DsrE3A-L-cysteine-S-thiosulfonates (cpd36944) in ModelSEED biochemistry

formula C3H5NO4R2S3, charge 0; SMILES *[NH2+][C@@H](CSSS(=O)(=O)[O-])C(*)=O

Synonyms: a [DsrE3A thiosulfate-carrier protein]-L-cysteine-S-thiosulfonate

MetaCyc DsrE3A-L-cysteine-S-thiosulfonates

Formed in:
- Tetrathionate + Acceptor + 2 L-Cysteine-Desulfurases <=> Donor-H2 + 2 DsrE3A-L-cysteine-S-thiosulfonates (rxn46239)
Consumed in:
- DsrE3A-L-cysteine-S-thiosulfonates <=> TusA-L-cysteine-S-thiosulfonates (rxn44150)